MNXR133267: protein-tyrosine-phosphatase

Reaction: 4-Cyanophenyl phosphate + H2O = 4-cyanophenol + phosphate
Not balanced or not checked.
EC numbers: 3.1.3.48 (protein-tyrosine-phosphatase)

The same reaction in each source database:
- SABIO-RK 7193: H2O + 4-Cyanophenyl phosphate = Phosphate + 4-Cyanophenol
